KCNN1 (Homo sapiens): relations recorded in Comparative Toxicogenomics Database

KCNN1 is affected by Aflatoxin B2 alpha [PMID 30157460]; N(alpha)-methyl-L-tryptophan [PMID 31054353]; Resveratrol [PMID 23557933]; S-(1,2-dichlorovinyl)-L-cysteine [PMID 35811015]; aflatoxin B1 [PMID 30157460]; aldehyde [PMID 25014914]; all-trans-retinoic acid [PMID 23724009]; benzo[a]pyrene [PMID 27901495]; bis(2-ethylhexyl) phthalate [PMID 31163220]; bisphenol A [PMID 31601247]; butanal [PMID 26079696]; cadmium dichloride [PMID 12160620]; carbamazepine [PMID 25979313]; dequalinium [PMID 10696100]; fulvestrant [PMID 31601247]; lipopolysaccharide [PMID 35811015]; pentanal [PMID 26079696]; pesticide [PMID 28396702]; propanal [PMID 26079696]; silicon dioxide [PMID 25895662]; sodium arsenite [PMID 28589171, 29301061]; tubocurarine [PMID 10696100]; valproic acid [PMID 25979313, 29154799].